Organism: Ruta graveolens (Common rue)

Sub-pathway: trans-4-coumarate from trans-cinnamate
Step 1 of 1: Trans-cinnamate 4-monooxygenase, gene CYP73A2, UniProt Q9AR74, EC 1.14.14.91
  (E)-cinnamate + reduced [NADPH--hemoprotein reductase] + O2 = (E)-4-coumarate + oxidized [NADPH--hemoprotein reductase] + H2O + H(+) [RHEA:10608]
  Cofactors: heme
  Location: Membrane; Single-pass membrane protein
  Function: Catalyzes the first oxidative step of the phenylpropanoid pathway in higher plants by transforming trans-cinnamate into p-coumarate (By similarity). The compounds formed by this pathway are essential components for lignification, pollination, and defense against ultraviolet light, predators and pathogens (By similarity).
  Evidence for the pathway: curator inference

Pathway: trans-4-coumarate biosynthesis (phenylpropanoid metabolism) in Ruta graveolens (Common rue).
